Pathway figure: Reign in the membrane: How common lipids govern mitochondrial function
Paper: Reign in the membrane: How common lipids govern mitochondrial function. Katsuhiko Funai, et al. Curr Opin Cell Biol. ;63:162-173. PMC7484982, F3
Candidate Homo sapiens genes, from OCR of the figure and alias matching: LPA, CEPT1, PEMT, PC, AGK, PSD, PGP, PRELID1, TAMM41, CDS2, CDS1, PGS1, CHPT1, PRELID3B, STARD7

Caption: Synthesis of phospholipid branch out of the pathway of triglyceride biosynthesis which occurs at ER. All glycerophospholipids are generated from PA or DAG. In yeast, all phospholipids can be generated from PA, whereas mammals do not possess the ability to generate PE, PC, PS from PA. Rather mammals rely on the Kennedy pathway for their syntheses. Lipids generated at ER are transported to mitochondria by class-specific lipid carriers. Mitochondria are highly enriched in CL and PE, aided by presence of IMM-resident enzymes that generate these lipids. AGL, acylglycerol kinase; CCT/Pct1, CTP:phosphocholine cytidylyltransferase; CDP, cytidine diphosphate; CDS1/2/Cds1/ TAMM41/Tamm41, CDP-diacylglycerol synthase; CEPT1, choline/ethanolamine phosphotransferase; Cho, choline; ChPT1/Cpt1, choline phosphotransferase; CK/Cki1, choline kinase; CLS/Crd1, cardiolipin synthase; DAG, diacylglycerol; ECT/Pkt1, CTP:phosphoethanolamine cytidylyltransferase; Eth, ethanolamine; EK/Eki1, ethanolamine kinase; Ept1, ethanolamine phosphotransferase; ER, endoplasmic reticulum; FA, fatty acid; Gly-3-P, glycerol 3-phosphate; Lipin1/Pah1, PA phosphatase; LPA, lysophosphatidic acid; PA, phosphatidic acid; PC, phosphatidylcholine; PE, phosphatidylethanolamine; PEMT/Cho2/Opi3, PE methyltransferase; PG, phosphatidylglycerol; PGP, PG phosphate; PGS1/Pgs1, PG synthase; PI, phosphatidylinositol; PIS1/Pis1, PI synthase; PS, phosphatidylserine; PSD/psd1, PS decarboxylase; PSS1/2/Cho1, PS synthase; PTPM1/Gep4, PGP phosphatase; PRELID1/Ups1/ Mdm35, mitochondrial PA transfer protein; PRELID3b/Ups2/Mdm35, mitochondrial PS transfer protein; STARD7, steroidogenic acute regulatory protein–related lipid transfer domains 7; TAG, triacylglycerol.
